Organism: Thermoanaerobacter sp. (strain X514)

Member: S-adenosylmethionine:tRNA ribosyltransferase-isomerase, gene queA (Teth514_1456), UniProt B0K0M0, EC 2.4.99.17
  7-aminomethyl-7-carbaguanosine(34) in tRNA + S-adenosyl-L-methionine = epoxyqueuosine(34) in tRNA + adenine + L-methionine + 2 H(+) [RHEA:32155]
  Location: Cytoplasm
  Function: Transfers and isomerizes the ribose moiety from AdoMet to the 7-aminomethyl group of 7-deazaguanine (preQ1-tRNA) to give epoxyqueuosine (oQ-tRNA).
  Evidence for the pathway: by sequence model
Member: NADPH-dependent 7-cyano-7-deazaguanine reductase, gene queF (Teth514_2120), UniProt B0K421, EC 1.7.1.13
  7-aminomethyl-7-carbaguanine + 2 NADP(+) = 7-cyano-7-carbaguanine + 2 NADPH + 3 H(+) [RHEA:13409]
  Location: Cytoplasm
  Function: Catalyzes the NADPH-dependent reduction of 7-cyano-7-deazaguanine (preQ0) to 7-aminomethyl-7-deazaguanine (preQ1).
  Evidence for the pathway: by sequence model
Member: Queuine tRNA-ribosyltransferase, gene tgt (Teth514_1457), UniProt B0K0M1, EC 2.4.2.29
  7-aminomethyl-7-carbaguanine + guanosine(34) in tRNA = 7-aminomethyl-7-carbaguanosine(34) in tRNA + guanine [RHEA:24104]
  Cofactors: Zn(2+)
  Evidence for the pathway: by sequence model

Pathway: tRNA-queuosine biosynthesis (trna modification) in Thermoanaerobacter sp. (strain X514).
